Automatic matches of the figure's words to Homo sapiens gene names (unchecked): SP1, ZBTB2, BCOR

Caption: Hypothetical model of transcriptional regulation of the p21 gene and p53 pathway. A, p53 pathway and ZBTB2 targets. ZBTB2 repressed transcription of the ARF, p53, and p21 genes and activated HDM2 gene transcription. Solid line with arrowhead (→), transcriptional activation; solid line with ⊥, transcriptional repression. Solid line with double arrowhead (↔), molecular interaction; *, inhibition of transcription factor binding. B, hypothetical model of transcriptional regulation of p21 by ZBTB2 under three different cellular conditions. ZBTB2 represses transcription of the cell cycle arrest gene p21 by binding to the proximal GC-box 5/6 elements and the two distal p53 binding elements by competition with either Sp1 and/or p53. ZBTB2 interacts with p53 via its zinc fingers and also interacts with Sp1 via its POZ domain and zinc fingers. These protein-protein interactions inhibit Sp1 or p53 binding to their respective binding elements. ZBTB2 attacks the three critical elements that are important in basal constitutive and inducible expression. ZBTB2 recruits co-repressor-HDAC complexes, which deacetylate histones Ac-H3 and -H4 at the proximal promoter to repress transcription. Tsp (+1), transcription start site.
Paper: ZBTB2, a Novel Master Regulator of the p53 Pathway. Bu-Nam Jeon, et al. J Biol Chem. 2009 Jul 3;284(27):17935-17946. PMC2709380, F7
Pathway figure: Hypothetical model of transcriptional regulation of the p21 gene and p53 pathway
